Relations of Homo sapiens dopamine 3-O-sulfate in Recon X, through Pathway Commons
These relations were computed from reaction records, so a cited paper may support only one of the underlying steps.

dopamine 3-O-sulfate is produced from 3'-phosphonato-5'-adenylyl sulfate(4-) [PMID 6139755, 6770210, 11535246, 14622112, 15293241, 15358107]; dopaminium(1+) [PMID 6139755, 6770210, 11535246, 14622112, 15293241, 15358107].